MNXR121540: 4-galactosyl-N-acetylglucosaminide 3-alpha-L-fucosyltransferase

Reaction: GDP (MNXM1103285) + an A (Lewis y) histo-blood group epitope (MNXM167008) = GDP-beta-L-fucose (MNXM1364176) + an A type 2 histo-blood group antigen (MNXM164531)
Not balanced or not checked.
Compounds:
- GDP (MNXM1103285; chebi:58189), C10H12N5O11P2, charge -3, SMILES NC1=NC2=C(N=CN2[C@@H]2O[C@H](COP(=O)([O-])OP(=O)([O-])[O-])[C@@H](O)[C@H]2O)C(=O)N1
- an A (Lewis y) histo-blood group epitope (MNXM167008; metacycM:Antigen-ALey), C34H57N2O24*, charge 0, SMILES [*]O[C@@H]1O[C@H](CO)[C@@H](O[C@H]2O[C@H](CO)[C@H](O)[C@H](O[C@H]3O[C@H](CO)[C@H](O)[C@H](O)[C@H]3NC(C)=O)[C@H]2O[C@@H]2O[C@@H](C)[C@@H](O)[C@@H](O)[C@@H]2O)[C@H](O[C@@H]2O[C@@H](C)[C@@H](O)[C@@H](O)[C@@H]2O)[C@H]1NC(C)=O
- GDP-beta-L-fucose (MNXM1364176; chebi:57273), C16H23N5O15P2, charge -2, SMILES C[C@@H]1O[C@H](OP(=O)([O-])OP(=O)([O-])OC[C@H]2O[C@@H](N3C=NC4=C3N=C(N)NC4=O)[C@H](O)[C@@H]2O)[C@@H](O)[C@H](O)[C@@H]1O
- an A type 2 histo-blood group antigen (MNXM164531; metacycM:Type-2-A-antigen), C28H47N2O20*, charge 0, SMILES [*]O[C@@H]1O[C@H](CO)[C@@H](O[C@@H]2O[C@H](CO)[C@H](O)[C@H](O[C@H]3O[C@H](CO)[C@H](O)[C@H](O)[C@H]3NC(C)=O)[C@H]2O[C@@H]2O[C@@H](C)[C@@H](O)[C@@H](O)[C@@H]2O)[C@H](O)[C@H]1NC(C)=O
EC numbers: 2.4.1.152 (4-galactosyl-N-acetylglucosaminide 3-alpha-L-fucosyltransferase)

The same reaction in each source database:
- MetaCyc RXN-18250: GDP-beta-L-fucose + an A type 2 histo-blood group antigen => an A (Lewis y) histo-blood group epitope + H+ + GDP
- ModelSEED rxn47919: GDP-beta-L-fucose + Type-2-A-antigen = GDP + Antigen-ALey
